Automatic matches of the figure's words to Homo sapiens gene names (unchecked): PLCG1, FYN, GRB2, NCK1, LCK, VAV1, ITK, ME1, ME2, LAT, CD33, CD38, CD4

Caption: Depicted is a model of ERK positive feedback with quantitative U0126-treated to DMSO-treated SILAC ratio heatmaps beside individual proteins, corresponding to the changes in phosphorylation between the two conditions across the four time points of TCR stimulation. Heatmaps were calculated from the averages of four biological replicate experiments. Green represents elevated phosphorylation in response to U0126 treatment relative to DMSO-treated controls, whereas red represents a decrease in phosphorylation relative to DMSO-treated controls. Blanks in the heatmap indicate that a clearly defined SIC peak was not observed for that phosphopeptide in that time point. Black represents no change. White dots within the heatmap indicate a statistically significant difference (q value <0.02) in the comparison between U0126-treated and control DMSO-treated SILAC ratios for that time point. Below each heatmap square is a color bar representing the percent CV for that time point. Orange represents a high degree of variation, while black represents a low degree of variation amongst the replicate analyses. Blanks indicate a lack of replicate data required to accurately determine the CV.
Paper: ERK Positive Feedback Regulates a Widespread Network of Tyrosine Phosphorylation Sites across Canonical T Cell Signaling and Actin Cytoskeletal Proteins in Jurkat T Cells. Ynes A. Helou, et al. PLoS One. 2013;8(7):e69641. PMC3714263, Figure 6
Pathway figure: ERK Positive Feedback Regulates a Widespread Network of Tyrosine Phosphorylation Sites across Canonical T Cell Signaling and Actin Cytoskeletal Proteins in Jurkat T Cells
